Pathway figure: Schema showing non-genomic actions of thyroid hormones started at the plasma membrane receptors on integrin AvB3, or 3, 5, 3’ triiodo-L-thyronine receptors localized in the cytoplasm, entailed in their cardiovascular effects
Paper: Left ventricular phosphorylation patterns of Akt and ERK1/2 after triiodothyronine intracoronary perfusion in isolated hearts and short-term in vivo treatment in Wistar rats. José A. Morales, et al. Iran J Basic Med Sci. 2020 Aug;23(8):1091-1099. PMC7478259, F1
Automatic matches of the figure's words to Homo sapiens gene names (unchecked): THRA, HSP90B1, TRRAP, PLSCR4, THRB, TRIB1, TAS2R14, PIK3CA, PIK3CB, PIK3CD, PIK3CG, PIK3R3, PIK3R4, PIK3R5, PIK3R6, PIK3R1, PIK3R2, MAPK3, MAPK1, AKT1, AKT2, AKT3, MTOR, RCAN2, HIF1A

Caption: Schema showing non-genomic actions of thyroid hormones started at the plasma membrane receptors on integrin αvβ3, or 3, 5, 3’ triiodo-L-thyronine receptors localized in the cytoplasm, entailed in their cardiovascular effects. (I) Through integrin αvβ3, T4, and T3 stimulate the ERK1/2 signaling pathway, producing TR-β1 and STAT-1α phosphorylation and translocation to the nucleus where its transcriptional activity is heightened (5, 6). (II) Thyroid hormone-stimulated ERK1/2 can also move to the nucleus to phosphorylate nuclear TRβ1. Complex cellular events induced by the cell surface receptor include angiogenesis and cell proliferation (5, 6). (III) T3 may also activate cytoplasmic PI3K and initiate downstream transcription of specific genes, such as ZAKI-4, a calcineurin inhibitor, and hypoxia-inducible factor-1α (HIF1α) (5, 6). (IV) In the cytoplasm, T3 binding to TRα1 and TRβ1 activates the PI3K/Akt/mTOR signal transduction pathway, increasing protein synthesis and causing activation of a hypertrophic gene program (3).
